# Flumetsulam
KEGG compound C18852

Properties
* Formula: C12H9F2N5O2S
* Exact mass: 325.0445
* Mol weight: 325.30

Classification
* Pesticides > Pesticides > Herbicides > Anilide herbicides

Cross-references
* CAS: 98967-40-9
* PubChem: 124489524
* ChEBI: 82011
